TTC3-AS1 (Homo sapiens): relations recorded in Comparative Toxicogenomics Database

TTC3-AS1 is affected by sodium arsenite [PMID 34032870].